Reaction: (9Z,12Z)-octadecadienoate (MNXM1108069) + Mag hs 16 0 (MNXM146410) = Diacylglycerol (homo sapiens, C16:0, C18:2) (MNXM145895) + H2O (WATER)
Not balanced or not checked.
Compounds:
- (9Z,12Z)-octadecadienoate (MNXM1108069; chebi:30245), C18H31O2, charge -1, SMILES CCCCC/C=C\C/C=C\CCCCCCCC(=O)[O-]
- Mag hs 16 0 (MNXM146410; biggM:mag_hs_16_0)
- Diacylglycerol (homo sapiens, C16:0, C18:2) (MNXM145895; biggM:dag_hs_16_0_18_2)
- H2O (WATER; mnx:WATER), H2O, charge 0, SMILES [H]O[H]

The same reaction in each source database:
- BiGG: H+ + Linoleic acid (all cis C18:2) n-6 + Mag hs 16 0[c] = H2O H2O + Diacylglycerol (homo sapiens, C16:0, C18:2)

Names: LPS2 16 0 18 2

Source identifiers: BiGG LPS2_16_0_18_2
MetaNetX MNXR101207
